FnrN regulon
Erythrobacter sp. NAP1, RegPrecise 3

Biological process: Oxidative stress response; Nitrogen fixation
Effector: Oxygen
Regulator family: CRP
Regulator locus tag: NAP1_15798
Regulog: FnrN - Sphingomonadales
Regulator type: Transcription factor
Regulation mode: activator (repressor)
Size: 12 genes in 5 operons
Method: comparative genomics reconstruction; positions are relative to the first gene's start codon

Regulated operons:
- ompW. Site: GCATTGACCTGGATCAATGC at -238 (score 5.7). Genes: ompW (NAP1_15793): Outer membrane protein W precursor.
- uspA. Site: AAATTGATCTGGATCAATGC at -70 (score 5.5). Genes: uspA (NAP1_01820): Predicted universal stress protein UspA.
- fnrN. Site: GCATTGATCCAGGTCAATGC at -3 (score 5.7). Genes: fnrN (NAP1_15798): Nitrogen fixation and oxygen response transcriptional regulator FnrN, Crp family.
- hemN. Site: GATTTGATCTGGCGCAAAGA at -52 (score 5.3). Genes: hemN (NAP1_15848): Coproporphyrinogen III oxidase, oxygen-independent (EC 1.3.99.22).
- ccoN-ccoO-ccoQ-ccoP-ccoG-ccoH-ccoI-ccoS. Site: AACTTGATCTGAGTCAAACA at -72 (score 4.6). Genes: ccoN (NAP1_15803): Cytochrome c oxidase subunit CcoN (EC 1.9.3.1); ccoO (NAP1_15808): Cytochrome c oxidase subunit CcoO (EC 1.9.3.1); ccoQ (NAP1_15813): Cytochrome c oxidase subunit CcoQ (EC 1.9.3.1); ccoP (NAP1_15818): Cytochrome c oxidase subunit CcoP (EC 1.9.3.1); ccoG (NAP1_15823): Type cbb3 cytochrome oxidase biogenesis protein CcoG, involved in Cu oxidation; ccoH (NAP1_15828): Type cbb3 cytochrome oxidase biogenesis protein CcoH; ccoI (NAP1_15833): Type cbb3 cytochrome oxidase biogenesis protein CcoI; Copper-translocating P-type ATPase (EC 3.6.3.4); ccoS (NAP1_15838): Type cbb3 cytochrome oxidase biogenesis protein CcoS, involved in heme b insertion.
